Pathway: UMP biosynthesis via de novo pathway
Organism: Burkholderia multivorans (strain ATCC 17616 / 249)

Class: Pyrimidine metabolism

Sub-pathway: (S)-dihydroorotate from bicarbonate
Step 2 of 3: Aspartate carbamoyltransferase catalytic subunit, gene pyrB (Bmul_2521), UniProt A9AFI4, EC 2.1.3.2
  carbamoyl phosphate + L-aspartate = N-carbamoyl-L-aspartate + phosphate + H(+) [RHEA:20013]
  Function: Catalyzes the condensation of carbamoyl phosphate and aspartate to form carbamoyl aspartate and inorganic phosphate, the committed step in the de novo pyrimidine nucleotide biosynthesis pathway.
  Evidence for the pathway: by sequence model

Sub-pathway: orotate from (S)-dihydroorotate (quinone route)
Step 1 of 1: Dihydroorotate dehydrogenase (quinone), gene pyrD (Bmul_1678), UniProt A9AJX4, EC 1.3.5.2
  (S)-dihydroorotate + a quinone = orotate + a quinol [RHEA:30187]
  Cofactors: FMN
  Location: Cell membrane; Peripheral membrane protein
  Function: Catalyzes the conversion of dihydroorotate to orotate with quinone as electron acceptor.
  Evidence for the pathway: by sequence model
